# rluD-pgeF

Organism: Escherichia coli K-12 MG1655
Source: RegulonDB 14.5
Location: 2734303-2736011, reverse strand
Promoter sequences: the transcription start is the capital letter

Genes in order:
1. rluD (b2594): 23S rRNA pseudouridine1911/1915/1917 synthase
2. yfiH (b2593): purine nucleoside phosphorylase YfiH

Transcription units:
- rluD, yfiH. Weak evidence.
